Relations of Homo sapiens MGST1 in HumanCyc, through Pathway Commons
Pathway Commons derived these pairs by rule from the database's reactions. Any PMIDs belong to those reactions, and may not test the pair.

MGST1 catalyses a step that follows the step catalysed by ESD [PMID 3372534, 3770744, 4436331, 4768551, 8703034, 8812420 and 2 more]; ETHE1 [PMID 19136963, 23144459]; GSR [PMID 31912, 237878, 923580, 947404, 1569062, 3372534 and 19 more]; GSS [PMID 3372534, 7646467, 8703034, 8812420, 9278457, 10369661 and 1 more]; HAGH [PMID 8244977, 8550579, 9380738, 9705753, 9755286, 10409626 and 2 more]; N6AMT1 [PMID 21193388]; TRMT112 [PMID 21193388]; TST [PMID 25225291].
MGST1 catalyses a step that precedes the step catalysed by CLCN6; SLC4A10; SLC4A8 [PMID 11133997].
MGST1 controls consumption of 1-chloro-2,4-dinitrobenzene.
MGST1 controls production of S-(2,4-dinitrophenyl)glutathione(1-); chloride.